Regulon: NrdR regulon
Species: Hahella chejuensis KCTC 2396
Database: RegPrecise 3
Biological process: Deoxyribonucleotide biosynthesis
Effector: Deoxyribonucleotides
Regulator family: NrdR
Regulator locus tag: HCH_05958
Regulog: NrdR - Oceanospirillales/Alteromonadales
Regulator type: Transcription factor
Regulation mode: repressor
Size: 4 genes in 2 operons
Method: comparative genomics reconstruction; positions are relative to the first gene's start codon

Regulated operons:
- nrdJa-nrdJa. Sites: TCGCCATATATAGGGT at -330 (score 4.6); GCACAACATATTGTGG at -160 (score 5). Genes: nrdJa (HCH_04895): Ribonucleotide reductase of class II (coenzyme B12-dependent) (EC 1.17.4.1); nrdJa (HCH_04896): Ribonucleotide reductase of class II (coenzyme B12-dependent), alpha subunit (EC 1.17.4.1).
- nrdA-nrdB. Sites: ACGCTACATCTAGTAT at -385 (score 4.4); AAACCATATATTGTGC at -353 (score 4.6). Genes: nrdA (HCH_06929): Ribonucleotide reductase of class Ia (aerobic), alpha subunit (EC 1.17.4.1); nrdB (HCH_06928): Ribonucleotide reductase of class Ia (aerobic), beta subunit (EC 1.17.4.1).
